quinoline 2-oxidoreductase
Rhea reaction RHEA:25924

Enzyme classification: EC 1.3.99.17, quinoline 2-oxidoreductase
Equation: quinolin-8-ol + A + H2O = 8-hydroxyquinolin-2(1H)-one + AH2
Left side:
- quinolin-8-ol: CHEBI:48981; formula C9H7NO, charge 0; SMILES Oc1cccc2cccnc12
- A [hydrogen acceptor]: CHEBI:13193; formula R, charge 0; SMILES *
- H2O [water]: CHEBI:15377; formula H2O, charge 0; SMILES O
Right side:
- 8-hydroxyquinolin-2(1H)-one: CHEBI:48988; formula C9H7NO2, charge 0; SMILES O=c1ccc2cccc(O)c2[nH]1
- AH2 [hydrogen donor]: CHEBI:17499; formula H2R, charge 0; SMILES [H]*[H]
Reaction SMILES (left to right): OC1=CC=CC2=C1/N=C\C=C/2.*.[H]O[H]>>O=C1/C=C\C2=C(N1)C(O)=CC=C2.[H]*[H]
Status: approved, chemically balanced.
Cross-references: MetaCyc RXN-14154

Literature: PMID:2090161
